Automatic matches of the figure's words to Homo sapiens gene names (unchecked): ACSL4, LPCAT3, GPX4, SLC3A2
Automatic matches of the figure's words to Mus musculus gene names (unchecked): Acsl4, Lpcat3, Gpx4, Slc3a2, cy

Caption: Molecular mechanisms of ferroptosis. (a) The lipid metabolism pathway; (b) the xCT/GPX4 pathway. ACSL4, long-chain fatty acid CoA ligase 4; PUFA, polyunsaturated fatty acid; LPCAT3, lysophosphatidylcholine acyltransferase 3; PUFA-CoA, polyunsaturated fatty acid coenzyme A; ALOXs, lipoxygenases; PUFA-PL, polyunsaturated fatty acid-containing phospholipid; TCA, tricarboxylic acid cycle; GSH, glutathione; GSSG, glutathione disulfide; GPX4, glutathione peroxidase 4.
Paper: Ferroptosis and Its Potential Role in Glioma: From Molecular Mechanisms to Therapeutic Opportunities. Yusong Luo, et al. Antioxidants (Basel). 2022 Nov;11(11):2123. PMC9686959, F2
Pathway figure: Ferroptosis and Its Potential Role in Glioma: From Molecular Mechanisms to Therapeutic Opportunities
